Bederocin (USAN/INN)
KEGG drug D09324

Properties:
- Formula: C20H21BrFN3OS
- Exact mass: 449.0573
- Mol weight: 450.37

Efficacy:
- Antibacterial, tRNA Synthetase inhibitor

Targets:
- methionyl-tRNA synthetase (MetRS)

Pathways of the targets:
- Aminoacyl-tRNA biosynthesis (ko00970)

Classification:
- Antimicrobials > Antibacterials > Protein biosynthesis inhibitor > Other protein biosynthesis inhibitor

Cross-references:
- CAS: 757942-43-1
- PubChem: 96026004
- PDB-CCD: U7S[PDBj]
- LigandBox: D09324
